# (+)-camphor,reduced-putidaredoxin:oxygen oxidoreductase (5-hydroxylating)
KEGG reaction R03818

[Equation]
Reduced putidaredoxin + (+)-Camphor + Oxygen <=> (+)-exo-5-Hydroxycamphor + Oxidized putidaredoxin + H2O

[Compounds]
* H2O (C00001, H2O)
* Oxygen (C00007, O2)
* (+)-Camphor (C00808, C10H16O)
* Reduced putidaredoxin (C02069)
* Oxidized putidaredoxin (C03302)
* (+)-exo-5-Hydroxycamphor (C03448, C10H16O2)

[Substrate-product pairs]
* (+)-Camphor / (+)-exo-5-Hydroxycamphor (RC00661)

[Pathways]
* Pinene, camphor and geraniol degradation (map00907)
* Microbial metabolism in diverse environments (map01120)

[Enzymes]
* camphor 5-monooxygenase (EC 1.14.15.1)

[Orthologs]
* camphor 5-monooxygenase (camC, CYP101A1, K21569)
* putidaredoxin---NAD+ reductase (camA, K21570)
* putidaredoxin (camB, K26398)

[Comment]
* Oxidized putidaredoxin is re-reduced by NADH. (ec. 1.18.1.5)

[Cross-references]
* RHEA: 13528
